A biosynthetic gene cluster
Organism: Aspergillus ustus (NCBI taxon 40382)
Biosynthetic class: PKS
Locus: JOMC01000079.1, positions 45541-83050
Annotation: completeness unknown, quality questionable.

Genes, in cluster order
- HK57_00646 (KIA75587.1; 1120 aa, - strand): NRPS-like enzyme. predicted role: biosynthetic; domain order AMP-binding - PKS_PP - TD
- HK57_00647 (KIA75588.1; 340 aa, - strand): NAD dependent dehydratase. predicted role: biosynthetic, additional; domain order NAD_binding_4
- HK57_00648 (KIA75589.1; 344 aa, + strand): oxidoreductase. predicted role: biosynthetic, additional; domains 2OG-FeII_Oxy
- HK57_00649 (KIA75590.1; 532 aa, + strand): MFS transporter. predicted role: transport
- HK57_00650 (KIA75591.1; 417 aa, + strand): O-methyltransferase. predicted role: biosynthetic, additional
- HK57_00651 (KIA75592.1; 503 aa, + strand): hypothetical protein. predicted role: biosynthetic, additional
- HK57_00652 (KIA75593.1; 490 aa, - strand): DNA-binding protein
- HK57_00653 (KIA75594.1; 506 aa, + strand): benzoate 4-monooxygenase cytochrome P450. predicted role: biosynthetic, additional; domains p450
- HK57_00654 (KIA75595.1; 486 aa, + strand): FAD-dependent oxidase. predicted role: biosynthetic, additional
- HK57_00655 (KIA75596.1; 2318 aa, + strand): polyketide synthase. predicted role: biosynthetic; domain order PKS_KS(Iterative-KS) - PKS_AT - PKS_DH - PP-binding - PP-binding - cMT

References: PMID 33006285, doi:10.1021/acs.orglett.0c02719

This cluster makes ustethylin A (MIBiG BGC0002209).

Compounds
- ustethylin A: SMILES COC1=C(CO)C(O)=C(C=O)C(CCO)=C1; database ids npatlas:NPA032250, pubchem:156582947